Potassium voltage-gated channel subfamily V member 1 (gene KCNV1, UniProt Q0P583, BMDBP02671)

Organism: Bos taurus
Type: enzyme
General function: Inorganic ion transport and metabolism
Specific function: Potassium channel subunit that does not form functional channels by itself. Modulates KCNB1 and KCNB2 channel activity by shifting the threshold for inactivation to more negative values and by slowing the rate of inactivation. Can down-regulate the channel activity of KCNB1, KCNB2, KCNC4 and KCND1, possibly by trapping them in intracellular membranes (By similarity).

Associated metabolites
Potassium